Analysis of protein-protein interaction network of combined DEPs and DEPPs related to ABA signaling pathway under HS in nucleus (a) and in chloroplast (b)
Integrating proteomic and phosphoproteomic profiles provide new insights into ABA-dependent signal regulation network in maize response to heat stress. Yanpei Liu, et al. BMC Plant Biol. 2025;25(NA). PMC12210845, F6

Analysis of protein-protein interaction network of combined DEPs and DEPPs related to ABA signaling pathway under HS in nucleus (a) and in chloroplast (b). Node colors represent functional categories

Possible Homo sapiens genes, matched automatically to the figure's text: ADA, TEC, COPS3, SON, ENDO1, AIR
